Automatic matches of the figure's words to Homo sapiens gene names (unchecked): KCNA1, KCNB2, KCNC3, KCNA2

Caption: Potassium channels in the MNTB. (A) Diagrams illustrating transmembrane topology and some of the regulatory phosphorylation sites in IHVA (Kv3 family) and ILVA (Kv1 and KNa families) channels with documented functions in the MNTB. The intermediate IHVA/ILVA Kv2 family Kv2.2 channel is also depicted. (B) “Top down” schematic diagram illustrating the assembly of four Kv family subunits into a tetrameric channel with the potassium ion conduction pathway in the center.
Paper: Modulation of Neuronal Potassium Channels During Auditory Processing. Jing Wu, et al. Front Neurosci. 2021;15:596478. PMC7887315, F3
Pathway figure: Potassium channels in the MNTB
